MNXR195434: 2-dehydro-3-deoxyglucarate aldolase

Reaction: (2R)-tartronate semialdehyde + pyruvate = 5-dehydro-4-deoxy-D-glucarate
Mass and charge balanced.
Compounds:
- (2R)-tartronate semialdehyde (MNXM1559988; metacycM:CPD-26279), C3H3O4, charge -1, SMILES O=C[C@@H](O)C(=O)[O-]
- pyruvate (MNXM23; chebi:15361), C3H3O3, charge -1, SMILES CC(=O)C(=O)[O-]
- 5-dehydro-4-deoxy-D-glucarate (MNXM854; chebi:42819), C6H6O7, charge -2, SMILES O=C([O-])C(=O)C[C@H](O)[C@@H](O)C(=O)[O-]
EC numbers: 4.1.2.20 (2-dehydro-3-deoxyglucarate aldolase)

The same reaction in each source database:
- MetaCyc KDGALDOL-RXN: 5-dehydro-4-deoxy-D-glucarate <=> (2R)-tartronate semialdehyde + pyruvate
